Causal activity model. Organism: Saccharomyces cerevisiae S288C.

1. IMP dehydrogenase activity, enabled by IMD2 [GO_REF:0000123]
   water + NAD(1-) + IMP(2-) => hydron + 5'-xanthylate(2-) + NADH(2-) [GO_REF:0000123]
   occurs in: cytosol [GO_REF:0000123]
   part of: 'de novo' GMP biosynthetic process [GO_REF:0000123]
   provides input for step 4 (GUA1 GMP synthase (glutamine-hydrolyzing) activity) [GO_REF:0000123]

2. IMP dehydrogenase activity, enabled by IMD3 [GO_REF:0000123]
   water + NAD(1-) + IMP(2-) => 5'-xanthylate(2-) + hydron + NADH(2-) [GO_REF:0000123]
   occurs in: cytosol [GO_REF:0000123]
   part of: 'de novo' GMP biosynthetic process [GO_REF:0000123]
   provides input for step 4 (GUA1 GMP synthase (glutamine-hydrolyzing) activity) [GO_REF:0000123]

3. IMP dehydrogenase activity, enabled by IMD4 [GO_REF:0000123]
   water + NAD(1-) + IMP(2-) => 5'-xanthylate(2-) + hydron + NADH(2-) [GO_REF:0000123]
   occurs in: cytosol [GO_REF:0000123]
   part of: 'de novo' GMP biosynthetic process [GO_REF:0000123]
   provides input for step 4 (GUA1 GMP synthase (glutamine-hydrolyzing) activity) [GO_REF:0000123]

4. GMP synthase (glutamine-hydrolyzing) activity, enabled by GUA1 [GO_REF:0000123]
   water + ATP(4-) + 5'-xanthylate(2-) + L-glutamine zwitterion => hydron + diphosphoric acid + L-glutamate(1-) + adenosine 5'-monophosphate(2-) + guanosine 5'-monophosphate(2-) [GO_REF:0000123]
   occurs in: cytosol [GO_REF:0000123]
   part of: 'de novo' GMP biosynthetic process [GO_REF:0000123]

5. GMP kinase activity, enabled by GUK1 [GO_REF:0000123]
   ATP(4-) + guanosine 5'-monophosphate(2-) => ADP(3-) + GDP(3-) [GO_REF:0000123]
   occurs in: cytosol [GO_REF:0000123]
   part of: 'de novo' GMP biosynthetic process [GO_REF:0000123]
   provides input for step 9 (YNK1 nucleoside diphosphate kinase activity) [GO_REF:0000123]; step 7 (CPX-1102 ribonucleoside-diphosphate reductase activity, thioredoxin disulfide as acceptor) [GO_REF:0000123]; step 6 (CPX-1103 ribonucleoside-diphosphate reductase activity, thioredoxin disulfide as acceptor)

6. ribonucleoside-diphosphate reductase activity, thioredoxin disulfide as acceptor, enabled by CPX-1103 [GO_REF:0000123]
   GDP(3-) + thioredoxin dithiol => dGDP(3-) + thioredoxin disulfide + water [GO_REF:0000123]
   occurs in: cytosol [GO_REF:0000123]
   part of: 'de novo' GMP biosynthetic process

7. ribonucleoside-diphosphate reductase activity, thioredoxin disulfide as acceptor, enabled by CPX-1102 [GO_REF:0000123]
   GDP(3-) + thioredoxin dithiol => water + dGDP(3-) + thioredoxin disulfide [GO_REF:0000123]
   occurs in: cytosol [GO_REF:0000123]
   part of: 'de novo' GMP biosynthetic process [GO_REF:0000123]

8. nucleoside diphosphate kinase activity, enabled by YNK1 [GO_REF:0000123]
   ATP(4-) + dGDP(3-) => ADP(3-) + dGTP(4-) [GO_REF:0000123]
   occurs in: cytosol [GO_REF:0000123]
   part of: 'de novo' GMP biosynthetic process [GO_REF:0000123]

9. nucleoside diphosphate kinase activity, enabled by YNK1 [GO_REF:0000123]
   ATP(4-) + GDP(3-) => GTP(4-) + ADP(3-) [GO_REF:0000123]
   occurs in: cytosol [GO_REF:0000123]
   part of: 'de novo' GMP biosynthetic process [GO_REF:0000123]

Gene products: CPX-1102, CPX-1103, GUA1, GUK1, IMD2, IMD3, IMD4, YNK1

Model: superpathway of guanosine nucleotides de novo biosynthesis II